Relations of Homo sapiens TRIM69 in Comparative Toxicogenomics Database, through Pathway Commons
Gene-to-gene relations here were derived automatically, often by joining two papers through a shared chemical. They need not mean that one gene acts on the other.

TRIM69 has its expression controlled by NOG [PMID 27188386]; TGFB1 [PMID 30165855].
TRIM69 has its state changed by AQP7 [PMID 11972053, 32406909]; AQP9 [PMID 11972053, 19341753, 32406909]; AS3MT [PMID 28537708, 32406909]; CTSL [PMID 23968587, 32406909]; GSTO1 [PMID 16930657, 32406909]; PNP [PMID 12928150, 19248796, 32406909]; SLCO1B1 [PMID 16479312, 32406909].
TRIM69 is affected by 17beta-estradiol [PMID 30165855]; CGP 52608 [PMID 28238834]; S-(1,2-dichlorovinyl)-L-cysteine [PMID 35811015]; aflatoxin B1 [PMID 21641981]; all-trans-retinoic acid [PMID 33167477]; arsenite(3-) [PMID 32406909]; avobenzone [PMID 31016361]; benzo[a]pyrene [PMID 27901495]; bisphenol A [PMID 22576693, 25181051, 31601247]; chloroacetaldehyde [PMID 25596134]; dioxygen [PMID 25596134]; dorsomorphin [PMID 27188386]; doxorubicin [PMID 29803840]; entinostat [PMID 26272509, 27188386]; ethylparaben [PMID 37690743]; lipopolysaccharide [PMID 35811015]; methcathinone [PMID 22303338]; methylmercury chloride [PMID 28001369]; nickel atom [PMID 24768652, 25583101]; panobinostat [PMID 26272509, 27188386]; paracetamol [PMID 21420995, 33387578]; phenylmercury acetate [PMID 26272509, 27188386]; testosterone [PMID 33359661]; trichostatin A [PMID 24935251]; triclosan [PMID 30510588].
TRIM69 is affected by valproic acid [PMID 26272509, 27188386].
TRIM69 is in a complex with G3BP1; RORA.